Caption: Model for utilization of extracellular DNA as a nutrient by Escherichia coli. DNA is caught by proteins on the outer membrane and ingested to the periplasm, where DNase digests DNA into small molecules. The expressed DNase is secreted from the cytoplasm to the periplasm. Small DNA molecules (~7 nt) and monomers are ingested into the cytoplasm by some specific proteins on the inner membrane. After digested to deoxyribonucleosides and even bases and deoxyribose, these small molecules enter the cycles of TCA (tricarboxylic acid cycle), PPP (pentose phosphate pathway), and GNG (gluconeogenesis). The small molecules can also be ingested from the environment directly to the cytoplasm. PDE: E. coli phosphodiesterase which hydrolyzes deoxyribonucleic acid only in the single-stranded form to yield mono- and dinucleotides; NupC: nucleoside transporter C; CFP: channel-forming protein; NS: nucleoside; NB: nucleobase; R5P: ribose 5-phosphate; F6P: fructose 6-phosphate; AC: acetyl-CoA; FA: fatty acid; OM: outer membrane; PS: periplasm; IM: inner membrane. Proteins of PII series are in charge of uptake of dsDNA.
Paper: Escherichia coli Can Eat DNA as an Excellent Nitrogen Source to Grow Quickly. Lili Huang, et al. Front Microbiol. 2022;13:894849. PMC9273947, F7
Pathway figure: Escherichia coli Can Eat DNA as an Excellent Nitrogen Source to Grow Quickly
